S100A2 (S100 calcium binding protein A2)
Signalling relations curated in SPIKE. Organism: Homo sapiens.

Upstream: TP53 activates (+) S100A2 by transcription regulation. Automated transfer [Riley 2008, PMID 18431400]
Interacts with: S100A2 (Y2H) [PMID 16189514]; S100A2 (Y2H) [PMID 16189514]; AREG [PMID 19740107]